MAD2L2 (mitotic arrest deficient 2 like 2)
Homo sapiens, CollecTRI2

Regulator class: transcription cofactor
Content: signed links from curated resources and from text mining of abstracts (ExTRI2); counts in brackets are statements of an increase or a decrease

Activated targets (7):
- AKT1 (AKT serine/threonine kinase 1): ExTRI2; PMID 34637584
- BCL2 (BCL2 apoptosis regulator): ExTRI2; PMID 34278473
- DPPA3 (developmental pluripotency associated 3): ExTRI2; PMID 28330620
- EGR1 (early growth response 1): ExTRI2; PMID 17296730
- ELK1 (ETS transcription factor ELK1): ExTRI2; PMID 17296730
- MAPK1 (mitogen-activated protein kinase 1): ExTRI2; PMID 34637584
- SKP2 (S-phase kinase associated protein 2): ExTRI2 (10 up, 1 down); PMID 32830536, 25651564, 27488450

Repressed targets (20):
- BAK1 (BCL2 antagonist/killer 1): ExTRI2; PMID 34278473
- TP53 (tumor protein p53): ExTRI2 (0 up, 3 down); PMID 37002708
- TGFB1 (transforming growth factor beta 1): ExTRI2; PMID 27712588
- VIM (vimentin): ExTRI2; PMID 19443654
- GRM4 (glutamate metabotropic receptor 4): ExTRI2 (0 up, 2 down); PMID 36573299
- CDC20 (cell division cycle 20): ExTRI2; PMID 11459826
- BAX (BCL2 associated X, apoptosis regulator): ExTRI2; PMID 34278473
- IGF1 (insulin like growth factor 1): ExTRI2; PMID 28916740
- SKIL (SKI like proto-oncogene): ExTRI2 (2 up, 3 down); PMID 27122545, 34605572
- BRCA1 (BRCA1 DNA repair associated): ExTRI2; PMID 29160738
- CCNB1 (cyclin B1): ExTRI2 (2 up, 2 down); PMID 25651564, 26697843
- TCF7L2 (transcription factor 7 like 2): ExTRI2; PMID 28916740
- CDH1 (cadherin 1): ExTRI2 (1 up, 8 down); PMID 19443654, 25651564, 11459825, 26697843, 11751633, 11459826
- HGF (hepatocyte growth factor): ExTRI2; PMID 28916740
- VEGFA (vascular endothelial growth factor A): ExTRI2; PMID 28916740
- CDH2 (cadherin 2): ExTRI2; PMID 19443654
- MAD2L1 (mitotic arrest deficient 2 like 1): ExTRI2 (1 up, 1 down); PMID 16214181
- SNAI2 (snail family transcriptional repressor 2): ExTRI2 (0 up, 2 down); PMID 19443654
- MDM2 (MDM2 proto-oncogene): ExTRI2; PMID 37002708
- COL11A2 (collagen type XI alpha 2 chain): ExTRI2; PMID 25799992

Targets with no sign in the literature, given a positive sign by the database's default rules (9):
- CLTA (clathrin light chain A): ExTRI2; PMID 21152103
- EHMT2 (euchromatic histone lysine methyltransferase 2): ExTRI2; PMID 25928475
- HPRT1 (hypoxanthine phosphoribosyltransferase 1): ExTRI2; PMID 18295554
- MYC (MYC proto-oncogene, bHLH transcription factor): ExTRI2; PMID 38017538
- NANOG (Nanog homeobox): ExTRI2; PMID 23463509
- NCOA3 (nuclear receptor coactivator 3): ExTRI2; PMID 29360267
- POU5F1 (POU class 5 homeobox 1): ExTRI2; PMID 23463509
- REV1 (REV1 DNA directed polymerase): ExTRI2; PMID 23287467
- REV3L (REV3 like, DNA directed polymerase zeta catalytic subunit): ExTRI2; PMID 27448776, 25567983
